Reaction: GDP + alpha-D-Mannosyl-(1->3)-N-acetyl-alpha-D-glucosaminyl-diphospho-ditrans,octacis-undecaprenol + H(+) = GDP-alpha-D-mannose + N-Acetyl-D-glucosaminyldiphosphoundecaprenol
Mass and charge balanced.
Compounds:
- GDP (MNXM1103285; chebi:58189), C10H12N5O11P2, charge -3, SMILES NC1=NC2=C(N=CN2[C@@H]2O[C@H](COP(=O)([O-])OP(=O)([O-])[O-])[C@@H](O)[C@H]2O)C(=O)N1
- alpha-D-Mannosyl-(1->3)-N-acetyl-alpha-D-glucosaminyl-diphospho-ditrans,octacis-undecaprenol (MNXM1372161; keggC:C21780), C69H115NO17P2, charge 0, SMILES CC(=O)N[C@H]1[C@@H](OP(=O)(O)OP(=O)(O)OC/C=C(/C)CC/C=C(/C)CC/C=C(/C)CC/C=C(/C)CC/C=C(/C)CC/C=C(/C)CC/C=C(/C)CC/C=C(/C)CC/C=C(\C)CC/C=C(\C)CCC=C(C)C)O[C@H](CO)[C@@H](O)[C@@H]1O[C@H]1O[C@H](CO)[C@@H](O)[C@H](O)[C@@H]1O
- H(+) (MNXM1; mnx:PROTON), H, charge 1, SMILES [H+]
- GDP-alpha-D-mannose (MNXM1104188; chebi:57527), C16H23N5O16P2, charge -2, SMILES NC1=NC2=C(N=CN2[C@@H]2O[C@H](COP(=O)([O-])OP(=O)([O-])O[C@H]3O[C@H](CO)[C@@H](O)[C@H](O)[C@@H]3O)[C@@H](O)[C@H]2O)C(=O)N1
- N-Acetyl-D-glucosaminyldiphosphoundecaprenol (MNXM1363752; keggC:C01289), C63H105NO12P2, charge 0, SMILES CC(=O)N[C@H]1[C@@H](OP(=O)(O)OP(=O)(O)OC/C=C(/C)CC/C=C(/C)CC/C=C(/C)CC/C=C(/C)CC/C=C(/C)CC/C=C(/C)CC/C=C(/C)CC/C=C(/C)CC/C=C(\C)CC/C=C(\C)CCC=C(C)C)O[C@H](CO)[C@@H](O)[C@@H]1O

The same reaction in each source database:
- KEGG: GDP-mannose + N-Acetyl-D-glucosaminyldiphosphoundecaprenol <=> GDP + alpha-D-Mannosyl-(1->3)-N-acetyl-alpha-D-glucosaminyl-diphospho-ditrans,octacis-undecaprenol

Names: GDP-alpha-D-mannose:N-acetyl-alpha-D-glucosaminyl-diphospho-ditrans,octacis-undecaprenol 3-alpha-mannosyltransferase (configuration-retaining); N-acetyl-alpha-D-glucosaminyl-diphospho-ditrans,octacis-undecaprenol 3-alpha-mannosyltransferase
EC numbers: 2.4.1.348 (N-acetyl-alpha-D-glucosaminyl-diphospho-ditrans,octacis-undecaprenol 3-alpha-mannosyltransferase)
Source identifiers: KEGG R11937
MetaNetX MNXR198362
